ADPglucose (cpd00387) in ModelSEED biochemistry

formula C16H23N5O15P2, charge -2, mass 587.0; SMILES Nc1ncnc2c1ncn2[C@@H]1O[C@H](COP(=O)([O-])OP(=O)([O-])O[C@H]2O[C@H](CO)[C@@H](O)[C@H](O)[C@H]2O)[C@@H](O)[C@H]1O; InChIKey WFPZSXYXPSUOPY-ROYWQJLOSA-L

Synonyms: ADP alpha-D-glucoside dianion; ADP-D-glucose; ADP-alpha-D-glucose; ADP-glucose; Adenosine diphosphoglucose; adenosine 5'-[3-(alpha-D-glucopyranosyl) diphosphate]; adenosine diphosphate glucose; adenosine-5'-diphosphoglucose

KEGG C00498, G11109; MetaCyc ADP-D-GLUCOSE; ChEBI 57498; BiGG adpglc

Formed in:
- ATP + H+ + Glucose-1-phosphate <=> PPi + ADPglucose (rxn00695, EC 2.7.7.27)
- ADP => ADPglucose (rxn06165, EC 2.4.1.21)
- ADP + H+ + Glucose-1-phosphate <=> Phosphate + ADPglucose (rxn12158, EC 2.7.7.36)
- ADP + H+ + Sucrose <=> D-Fructose + ADPglucose (rxn14104, EC 2.4.1.13)
- ADPglucose [outside] <=> ADPglucose [inside] (rxn29892)
- H+ [outside] + ADPglucose [outside] <=> H+ [inside] + ADPglucose [inside] (rxn58657)
Consumed in:
- H2O + ADPglucose => AMP + 2 H+ + Glucose-1-phosphate (rxn00697, EC 3.6.1.21)
- Glycerol-3-phosphate + ADPglucose <=> ADP + H+ + 2-(beta-D-Glucosyl)-sn-glycerol 3-phosphate (rxn03635, EC 2.4.1.213)
- ADPglucose + Protein <=> ADP + alpha-D-Glucosyl-protein (rxn06164, EC 2.4.1.113)
- ADPglucose + glycogen(n-1) <=> ADP + Glycogen (rxn08615, EC 2.4.1.21)
- ADPglucose => ADP + H+ + Glycogen (rxn13643)
- D-Glucose + ADPglucose <=> ADP + H+ + TRHL (rxn13954, EC 2.4.1.245)
- ADPglucose <=> ADP + Amylose (rxn15562, EC 2.4.1.21)
- beta-D-Glucose + ADPglucose <=> ADP + H+ + TRHL (rxn15876, EC 2.4.1.245)
- ADPglucose + alpha-D-Glucose <=> ADP + H+ + TRHL (rxn15877, EC 2.4.1.245)
- Glycerate + ADPglucose <=> ADP + H+ + 2-O-(alpha-D-Glucopyranosyl)-D-glycerate (rxn16508, EC 2.4.1.268)
- ADPglucose + General-Protein-Substrates <=> ADP + CPD-8540 (rxn17498, EC 2.4.1.113)
- ADPglucose + alpha-D-Glucose 6-phosphate <=> ADP + H+ + Trehalose 6-phosphate (rxn24327, EC 2.4.1.-)
- ADPglucose + D-Glucose <=> ADP + H+ + TRHL (rxn25697, EC 2.4.1.245)
- 2 H2O + 300 ADPglucose <=> 300 ADP + 300 H+ + starch n=300 repeat units (80 repeat units amylose, 220 repeat units amylopectin, corresponds to maize starch) (rxn34270)
- H2O + 300 ADPglucose <=> 300 ADP + 300 H+ + starch n=300 repeat units (80 repeat units amylose, 220 repeat units amylopectin, corresponds to maize starch) (rxn35511)
- ADPglucose + beta-D-Fructose <=> ADP + H+ + Sucrose (rxn37263, EC 2.4.1.13)
- ADPglucose + beta-D-fructopyranose <=> ADP + H+ + Sucrose (rxn37264, EC 2.4.1.13)
- ADPglucose + 1-4-alpha-D-Glucan <=> ADP + Alpha-Amyloses (rxn41005, EC 2.4.1.242)
- Glycerol-3-phosphate + ADPglucose <=> ADP + H+ + 2-O-(alpha-D-glucopyranosyl)-sn-glycerol 3-phosphate (rxn41581, EC 2.4.1.213)
- ADPglucose + GLYCOGENIN <=> ADP + H+ (rxn41591, EC 2.4.1.113)
- Glucose-1-phosphate + ADPglucose <=> ADP + H+ + alpha-Maltose 1-phosphate (rxn41609, EC 2.4.1.342)
- D-glucose-6-phosphate + ADPglucose <=> ADP + H+ + Trehalose 6-phosphate (rxn44329, EC 2.4.1.347)
- 3-Phosphoglycerate + ADPglucose <=> ADP + H+ + 2-O-(alpha-D-Glucopyranosyl)-3-phospho-D-glycerate (rxn49997)